MNXR165366: fatty-acid synthase system

Reaction: a (3R)-3-hydroxyacyl-[acp domain within a fatty acid synthase] (MNXM743757) = a trans-Delta2-meromycolyl-[acp] (MNXM744054) + H2O (WATER)
Mass and charge balanced.
EC numbers: 2.3.1.85 (fatty-acid synthase system); 2.3.1.86 (fatty-acyl-CoA synthase system)

The same reaction in each source database:
- MetaCyc RXN66-646: a (3R)-3-hydroxyacyl-[acp domain within a fatty acid synthase] => a trans-2,3-dehydroacyl-[acp domain within a fatty acid synthase] + H2O
